Organism: Staphylococcus aureus (strain JH1)

Sub-pathway: heme A from heme O
Step 1 of 1: Heme A synthase, gene ctaA (SaurJH1_1197), UniProt A6U0T3, EC 1.17.99.9
  Fe(II)-heme o + 2 A + H2O => Fe(II)-heme a + 2 AH2 [RHEA:63388]
  Cofactors: heme b
  Location: Cell membrane; Multi-pass membrane protein
  Evidence for the pathway: by sequence model

Pathway: heme A biosynthesis (porphyrin-containing compound metabolism) in Staphylococcus aureus (strain JH1).
